ralimetinib
Homo sapiens, Comparative Toxicogenomics Database, MeSH C580958

Interactions in context:
- ralimetinib inhibits the reaction [Ozone results in increased expression of CXCL8 mRNA] (PMID 29925859)
- ralimetinib inhibits the reaction [Ozone results in increased phosphorylation of MAPKAPK2 protein] (PMID 29925859)

Effects on cell and tissue processes:
- ralimetinib inhibits the reaction [Ozone results in increased positive regulation of p38MAPK cascade], in Bronchi, Epithelial Cells, Cells, Cultured (PMID 29925859)
